Curated chemical-gene interactions, Comparative Toxicogenomics Database
Organism: Canis lupus familiaris

The compound results in decreased activity of protein alternative form:
- PTGS1 (PMID 12242329)

Compound: Dipyrone (MeSH D004177)
